SMP1 (SGD:S000000386)
GO-CAM causal activity model. Organism: Saccharomyces cerevisiae S288C.

Annotated activities:
- SMP1 has DNA binding, bending [PMID 10064699]
- SMP1 acts in positive regulation of transcription by RNA polymerase II (part of cellular response to osmotic stress) [PMID 12482976]
- SMP1 has sequence-specific DNA binding [PMID 9121433]
Other statements:
- SMP1 (located in cytoplasm) [PMID 12482976]
- SMP1 (located in nucleus) [PMID 12482976]